A KEGG ortholog group

## Functional classification
KEGG Orthology (KO) > Brite Hierarchies > Protein families: signaling and cellular processes > GTP-binding proteins
GTP-binding proteins > Small (monomeric) G-proteins > Ras Family > Nki-Ras

This ortholog is NF-kappa-B inhibitor-interacting Ras-like protein.
KEGG ortholog K17197
Symbol: NKIRAS

## Genes in model organisms
Homo sapiens (human): NKIRAS2, NKIRAS1
Mus musculus (house mouse): Nkiras1, Nkiras2
Drosophila melanogaster (fruit fly): kappaB-Ras
Caenorhabditis elegans (nematode): kbrl-1
Rattus norvegicus (rat): Nkiras2, Nkiras1
Danio rerio (zebrafish): nkiras1, nkiras2

## References
Fenwick C et al. A subclass of Ras proteins that regulate the degradation of IkappaB. Science 287:869-73 (2000) PMID:10657303
